JAK-STAT antiviral defense in the cardiac myocyte and SOCS inhibition to limit early virus-induced cardiac injury
The suppressor of cytokine signaling–1 (SOCS1) is a novel therapeutic target for enterovirus-induced cardiac injury. Hideo Yasukawa, et al. J Clin Invest. 2003 Feb 15;111(4):469-478. PMC151924, Figure 7

JAK-STAT antiviral defense in the cardiac myocyte and SOCS inhibition to limit early virus-induced cardiac injury. (a) Virus infection of the heart stimulates cytokine-receptor signaling through the JAK-STAT pathway. Activation of the JAK-STAT pathway induces antiviral target gene transcription stimulating the innate viral defense in the cardiac myocyte. (b) While activation of the JAK-STAT pathway has an important role in antiviral defense, phosphorylated STAT also induces SOCS expression that attenuates the innate antiviral defense by inhibiting JAK signaling. As in SOCS1-transgenic mice, increased expression of SOCS in cardiac myocytes results in robust virus replication and cardiac injury. (c) The strategies aimed at inhibition of SOCS potentiate the innate antiviral actions of cytokines that utilize the JAK-STAT pathway, resulting in the prevention of virus-mediated myocardial injury. P, phosphorylated.

Possible Homo sapiens genes, matched automatically to the figure's text: STAT2, JAK1, BHLHE22, STAT5B, STAT6, STAT3, STAT4, JAK2, SOCS1, JAK3, STAT1, STAT5A, CISH, TYK2
